BNI1 (SGD:S000005215)
GO-CAM causal activity model. Organism: Saccharomyces cerevisiae S288C.

Annotated activities:
- BNI1 acts in regulation of protein localization (input KAR9) [mutant phenotype: PMID 10085294]
- BNI1 acts in regulation of actin cytoskeleton organization (part of cellular hyperosmotic response) [genetic interaction: PMID 17237521]
- BNI1 acts in actin filament bundle assembly [genetic interaction: PMID 23671312]
- BNI1 acts in actin nucleation [direct assay: PMID 12052901]
- BNI1 acts in mitotic actomyosin contractile ring assembly [genetic interaction: PMID 12419188]
- BNI1 acts in formin-nucleated actin cable assembly [direct assay: PMID 12134165]
- BNI1 acts in budding cell apical bud growth [genetic interaction: PMID 10866679]
- BNI1 acts in establishment of mitotic spindle orientation [mutant phenotype: PMID 10085293]
- BNI1 acts in barbed-end actin filament capping [direct assay: PMID 14561409]
- BNI1 acts in regulation of protein localization (occurs in cellular bud tip; input BUD8) [mutant phenotype: PMID 16166638]
- BNI1 has profilin binding [direct assay: PMID 12134165]
Other statements:
- BNI1 (active in cytosol (existence starts and ends during response to pheromone triggering conjugation with cellular fusion)) [direct assay: PMID 38656798]
- BNI1 (active in mating projection tip (existence starts and ends during response to pheromone triggering conjugation with cellular fusion)) [direct assay: PMID 38656798]
- BNI1 (located in actin filament) [direct assay: PMID 12052901]
- BNI1 (located in cell division site) [direct assay: PMID 26771880]
- BNI1 (located in cellular bud neck) [direct assay: PMID 11154270]
- BNI1 (located in cellular bud tip) [direct assay: PMID 11154270]
- BNI1 (located in incipient cellular bud site) [direct assay: PMID 11154270]
- BNI1 (located in mating projection tip) [high throughput direct assay: PMID 19053807]
- BNI1 (located in plasma membrane) [high throughput direct assay: PMID 16622836]
- BNI1 (located in prospore membrane) [high throughput direct assay: PMID 24390141]
- BNI1 (part of polarisome) [direct assay: PMID 16166638]